Target: LanC like 2
Class: protein
Family: Abscisic acid receptor complex
Genes: human LANCL2; mouse Lancl2; rat Lancl2

Ligands:
NSC61610 (binding; human; PMID 27933891, 22509338)
abscisic acid (binding; pKd 8.0; human; PMID 17389374)
omilancor (binding; pKd 5.1; human; PMID 27933891)